Glycan: XLFGBXXGol
KEGG glycan G03662
Also called: (Gal)2 (Glc)8 (LFuc)1 (Xyl)7

Properties
* Mass: 2710.4
* Composition: (Gal)2 (Glc)8 (LFuc)1 (Xyl)7

Cross-references
* CCSD
* GlyTouCan: G77177SN
* JCGGDB: JCGG-STR010338
